Automatic matches of the figure's words to Homo sapiens gene names (unchecked): NR3C2, RICTOR, BCR

Caption: An overview of the two analytic approaches used to evaluate for cytoskeleton- and axon morphology-related gene (G) expression patterns associated with paclitaxel-induced peripheral neuropathy in breast cancer survivors (S) with (C) and without (N) PIPN: [1] PIA and [2] WGCNA. The KEGG pathways and Gene Ontology categories were evaluated for cytoskeleton and axon-morphology biological processes. DGE: differential gene expression; KEGG: Kyoto Encyclopedia of Genes and Genomes; MLR: multiple logistic regression; PIA: pathway impact analysis; PPI: protein–protein interaction; WGCNA: weighted gene co-expression network analysis.
Paper: Signaling pathways and gene co-expression modules associated with cytoskeleton and axon morphology in breast cancer survivors with chronic paclitaxel-induced peripheral neuropathy. Kord M Kober, et al. Mol Pain. 2019;15:1744806919878088. PMC6755139, F1
Pathway figure: Signaling pathways and gene co-expression modules associated with cytoskeleton and axon morphology in breast cancer survivors with chronic paclitaxel-induced peripheral neuropathy
